MNXR105978: Amino Acid-Polyamine-Organocation (APC)

Reaction: L-threonine [side 1] + L-citrulline [side 2] = L-threonine [side 2] + L-citrulline [side 1]
Mass and charge balanced. Transport between compartments.
Compounds:
- L-threonine (MNXM142; chebi:57926), C4H9NO3, charge 0, SMILES C[C@@H](O)[C@H]([NH3+])C(=O)[O-]
- L-citrulline (MNXM732471; chebi:57743), C6H13N3O3, charge 0, SMILES NC(=O)NCCC[C@H]([NH3+])C(=O)[O-]
EC numbers: 2.A.3.8.15

The same reaction in each source database:
- BiGG r2069 (Amino Acid-Polyamine-Organocation (APC)): L-Citrulline [cytosol] + L-Threonine [extracellular] = L-Threonine [cytosol] + L-Citrulline [extracellular]
